Reaction: GDP (MNXM1103285) + thiamine diphosphate (MNXM256) = GTP (MNXM1103553) + thiamine (MNXM730135)
Not balanced or not checked.
Compounds:
- GDP (MNXM1103285; chebi:58189), C10H12N5O11P2, charge -3, SMILES NC1=NC2=C(N=CN2[C@@H]2O[C@H](COP(=O)([O-])OP(=O)([O-])[O-])[C@@H](O)[C@H]2O)C(=O)N1
- thiamine diphosphate (MNXM256; chebi:58937), C12H16N4O7P2S, charge -2, SMILES CC1=NC(N)=C(C[N+]2=CSC(CCOP(=O)([O-])OP(=O)([O-])[O-])=C2C)C=N1
- GTP (MNXM1103553; chebi:37565), C10H12N5O14P3, charge -4, SMILES NC1=NC2=C(N=CN2[C@@H]2O[C@H](COP(=O)([O-])OP(=O)([O-])OP(=O)([O-])[O-])[C@@H](O)[C@H]2O)C(=O)N1
- thiamine (MNXM730135; chebi:18385), C12H17N4OS, charge 1, SMILES CC1=NC=C(C[N+]2=CSC(CCO)=C2C)C(N)=N1

The same reaction in each source database:
- ModelSEED: GTP + Thiamin = GDP + TPP

Names: Thiamin pyrophosphokinase; RXNBWI-9.c; thiamine diphosphokinase
EC numbers: 2.7.6.2 (thiamine diphosphokinase)
Source identifiers: ModelSEED rxn38700
MetaNetX MNXR182543
